oligogalacturonide lyase
KEGG ortholog K01730
Symbol: ogl
EC: 4.2.2.6

Reactions catalysed:
* 4-(4-Deoxy-alpha-D-gluc-4-enuronosyl)-D-galacturonate <=> 2 5-Dehydro-4-deoxy-D-glucuronate (R04382)
* Digalacturonate <=> 4-Deoxy-L-threo-hex-4-enopyranuronate + D-Galacturonate (R13198)

Pathways:
* Pentose and glucuronate interconversions (map00040)
* Metabolic pathways (map01100)
* Microbial metabolism in diverse environments (map01120)

Functional classification:
* Enzymes > 4. Lyases > 4.2  Carbon-oxygen lyases > 4.2.2  Acting on polysaccharides > 4.2.2.6  oligogalacturonide lyase

Cross-references:
* GO: 0047487

References:
* Weber J et al. Digalacturonates from pectin degradation induce tissue responses against potato soft rot. Physiol Mol Plant Pathol 48:389-401 (1996) doi:10.1006/pmpp.1996.0031
